UFM1 (ubiquitin-fold modifier 1)
Signalling relations curated in SPIKE. Organism: Homo sapiens.

- Interacts with: PRKAB1 (Y2H) [PMID 17145710, 17353931]; CDK5RAP3 (Y2H) [PMID 17145710, 17353931]